Relations of Homo sapiens BAMBI in Comparative Toxicogenomics Database, through Pathway Commons
Pathway Commons computed the links between genes from records about chemicals. Many just mean that two genes share a chemical or a treatment in the cited papers.

BAMBI has its expression controlled by NOG [PMID 27188386]; TGFB1.
BAMBI has its state changed by AQP7 [PMID 11972053, 32406909]; AQP9 [PMID 11972053, 19341753, 32406909]; AS3MT [PMID 28537708, 32406909]; CTSL [PMID 23968587, 32406909]; GSTO1 [PMID 16930657, 32406909]; PNP [PMID 12928150, 19248796, 32406909]; SLCO1B1 [PMID 16479312, 32406909].
BAMBI is affected by (-)-demecolcine [PMID 23649840]; 1-chloro-2,4-dinitrobenzene [PMID 20146380]; 17beta-estradiol [PMID 19619570, 31614463]; 2,3,7,8-tetrachlorodibenzodioxine [PMID 19619570, 20106945, 21215274, 21632981, 26238291, 34747641]; 2-methylcholine [PMID 21179406]; 3-methylcholanthrene [PMID 20348232]; Arsenic Trioxide [PMID 15725085]; BKM120 [PMID 36139627]; CGP 52608 [PMID 28238834]; Glyphosate [PMID 31295307]; Lactic Acid [PMID 30851411]; Licochalcone B [PMID 33647349]; N(alpha)-methyl-L-tryptophan [PMID 31054353]; Silver [PMID 26014281]; Vincristine [PMID 23649840]; aflatoxin B1 [PMID 20106945, 27153756]; all-trans-retinoic acid [PMID 21934132, 23724009, 23830798]; antimycin A [PMID 33512557]; aristolochic acid A [PMID 33212167]; arsenite(3-) [PMID 23974009, 32406909]; avobenzone [PMID 31016361]; belinostat [PMID 27188386]; benzo[a]pyrene [PMID 20064835, 22316170, 32234424, 34015484, 35870112]; bis(2-ethylhexyl) phthalate [PMID 31163220]; bisphenol A [PMID 25181051, 29275510, 29718440, 30816183, 30951980, 32156529 and 2 more].
BAMBI is affected by boron nitride [PMID 30644070]; casticin [PMID 27862857]; chloropicrin [PMID 26352163]; cisplatin [PMID 27392435, 32259551]; copper(II) sulfate [PMID 19549813]; cyclosporin A [PMID 20106945, 25562108, 27989131]; dorsomorphin [PMID 27188386]; doxorubicin [PMID 29803840]; entinostat [PMID 26272509, 27188386]; ethyl methanesulfonate [PMID 23649840]; formaldehyde [PMID 20655997, 23649840, 27664576]; hydrogen peroxide [PMID 23410634]; hydroquinone [PMID 31256213]; irinotecan [PMID 18927307]; isoflavones [PMID 17374662]; leflunomide [PMID 28988120]; lipopolysaccharide [PMID 30097701]; menadione [PMID 23410634]; mercury dibromide [PMID 26272509, 27188386]; methyl methanesulfonate [PMID 23649840]; methylisothiazolinone [PMID 31629900]; methylmercury chloride [PMID 28001369]; nickel atom [PMID 24768652, 25583101]; nickel sulfate [PMID 20146380]; p-chloromercuribenzoic acid [PMID 26272509, 27188386].
BAMBI is affected by panobinostat [PMID 26272509, 27188386]; paracetamol [PMID 21420995, 22230336]; phenol [PMID 17547211]; phenylmercury acetate [PMID 26272509, 27188386]; quercetin [PMID 21632981]; resorcinol [PMID 22623647]; silicon dioxide [PMID 25895662]; silver molecular entity [PMID 29703973]; sodium arsenite [PMID 17879257, 28589171, 28595984, 34032870]; sodium dodecyl sulfate [PMID 20146380]; sotorasib [PMID 36139627]; sunitinib [PMID 31533062]; temozolomide [PMID 31758290]; tert-butyl hydroperoxide [PMID 15336504, 23410634]; trametinib [PMID 36139627]; trichostatin A [PMID 24935251, 26272509, 27188386]; triclosan [PMID 29596926, 30510588]; tunicamycin [PMID 29453283]; urethane [PMID 28818685]; valproic acid [PMID 23179753, 24383497, 24935251, 25979313, 26272509, 27188386 and 2 more].
BAMBI is in a complex with AHR; G3BP1; RORA.